# 4-hydroxybutyrate---CoA ligase (AMP-forming)
KEGG ortholog K14467
Symbol: 4hbl
EC: 6.2.1.40

Reactions catalysed
* 4-Hydroxybutanoic acid + ATP + CoA <=> 4-Hydroxybutyryl-CoA + AMP + Diphosphate (R09279)

Pathways
* Carbon fixation pathways in prokaryotes (map00720)
* Metabolic pathways (map01100)
* Microbial metabolism in diverse environments (map01120)
* Carbon metabolism (map01200)

Modules
* Dicarboxylate-hydroxybutyrate cycle (M00374)

Functional classification
* Enzymes > 6. Ligases > 6.2  Forming carbon-sulfur bonds > 6.2.1  Acid-thiol ligases > 6.2.1.40  4-hydroxybutyrate---CoA ligase (AMP-forming)

Cross-references
* COG: COG0365

References
* Ramos-Vera WH et al. Identification of missing genes and enzymes for autotrophic carbon fixation in crenarchaeota. J Bacteriol 193:1201-11 (2011) doi:10.1128/JB.01156-10
